Cdh16 (MGI:MGI:106671)
GO-CAM causal activity model. Organism: Mus musculus.

Annotated activities:
- Cdh16 acts causally upstream of or within calcium-dependent cell-cell adhesion [direct assay: PMID 15023525]
Other statements:
- Cdh16 (located in basolateral plasma membrane (part of nephron tubule epithelial cell)) [direct assay: PMID 15023525]
- Cdh16 (located in plasma membrane) [direct assay: PMID 15023525]